MNXR120197: reaction in the MetaNetX namespace

Reaction: dTDP-beta-L-digitoxose + H(+) + NADP(+) = dTDP-4-dehydro-2,6-dideoxy-beta-L-glucose + NADPH
Mass and charge balanced.
Compounds:
- dTDP-beta-L-digitoxose (MNXM1100901; metacycM:CPD-17506), C16H24N2O14P2, charge -2, SMILES CC1=CN([C@H]2C[C@H](O)[C@@H](COP(=O)([O-])OP(=O)([O-])O[C@@H]3C[C@@H](O)[C@@H](O)[C@H](C)O3)O2)C(=O)NC1=O
- H(+) (MNXM1; mnx:PROTON), H, charge 1, SMILES [H+]
- NADP(+) (MNXM5; chebi:58349), C21H25N7O17P3, charge -3, SMILES NC(=O)C1=CC=C[N+]([C@@H]2O[C@H](COP(=O)([O-])OP(=O)([O-])OC[C@H]3O[C@@H](N4C=NC5=C4N=CN=C5N)[C@H](OP(=O)([O-])[O-])[C@@H]3O)[C@@H](O)[C@H]2O)=C1
- dTDP-4-dehydro-2,6-dideoxy-beta-L-glucose (MNXM51647; chebi:28176), C16H24N2O14P2, charge 0, SMILES CC1=CN([C@H]2C[C@H](O)[C@@H](COP(=O)(O)OP(=O)(O)O[C@@H]3C[C@@H](O)C(=O)[C@H](C)O3)O2)C(=O)NC1=O
- NADPH (MNXM738702; chebi:57783), C21H26N7O17P3, charge -4, SMILES NC(=O)C1=CN([C@@H]2O[C@H](COP(=O)([O-])OP(=O)([O-])OC[C@H]3O[C@@H](N4C=NC5=C4N=CN=C5N)[C@H](OP(=O)([O-])[O-])[C@@H]3O)[C@@H](O)[C@H]2O)C=CC1
EC numbers: 1.1.1

The same reaction in each source database:
- MetaCyc RXN-16566: dTDP-beta-L-digitoxose + NADP+ <= dTDP-4-dehydro-2,6-dideoxy-alpha-L-glucose + NADPH + H+
- ModelSEED rxn40673: NADP + dTDP-beta-L-digitoxose = NADPH + H+ + dTDP-4-dehydro-2,6-dideoxy-alpha-L-glucose
